Relations of Homo sapiens PHC1P1 in Comparative Toxicogenomics Database, through Pathway Commons

PHC1P1 is affected by acrylamide [PMID 32763439]; methylparaben [PMID 31745603].